Relations of Homo sapiens EEF1G in Comparative Toxicogenomics Database, through Pathway Commons
Pathway Commons computed the links between genes from records about chemicals. Many just mean that two genes share a chemical or a treatment in the cited papers.

EEF1G has its state changed by AQP7 [PMID 11972053, 32406909]; AQP9 [PMID 11972053, 19341753, 32406909]; AS3MT [PMID 28537708, 32406909]; CTSL [PMID 23968587, 32406909]; GSTO1 [PMID 16930657, 32406909]; OGA; PNP [PMID 12928150, 19248796, 32406909]; SLCO1B1 [PMID 16479312, 32406909].
EEF1G is affected by 17beta-estradiol [PMID 11179685]; 17beta-hydroxy-17-methylestra-4,9,11-trien-3-one [PMID 17220478]; 2,3,7,8-tetrachlorodibenzodioxine [PMID 11179685]; 3,3'-diindolylmethane [PMID 11179685]; 4,4'-sulfonyldiphenol [PMID 34186270]; Arsenic [PMID 25304211]; Arsenic Trioxide [PMID 15894607]; Cuprizon [PMID 34122009]; FR900359 [PMID 37730182]; Lactic Acid [PMID 30851411]; all-trans-retinoic acid [PMID 17218384]; aristolochic acid A [PMID 33212167]; arsenite(3-) [PMID 32406909]; benzatropine [PMID 34122009]; benzo[a]pyrene [PMID 27901495]; bisphenol A [PMID 29275510, 31601247, 33024228, 34186270, 35999755]; cadmium dichloride [PMID 24980261]; caffeine [PMID 31195006]; carmustine [PMID 15980968]; chloropicrin [PMID 26352163, 28476498]; cisplatin [PMID 24980261]; cobalt dichloride [PMID 17553155]; cocaine [PMID 15009677]; cyclosporin A [PMID 24980261]; doxorubicin [PMID 29803840].
EEF1G is affected by enzyme inhibitor [PMID 23301498]; fenpyroximate [PMID 33512557]; haloperidol [PMID 34122009]; ivermectin [PMID 32959892]; mercury dichloride [PMID 24980261]; perfluorohexanesulfonic acid [PMID 25812627]; perfluorononanoic acid [PMID 25812627]; perfluorooctane-1-sulfonic acid [PMID 25812627, 33772556]; perfluorooctanoic acid [PMID 18804290, 25812627, 33772556]; quinoline [PMID 18645022]; retinoid [PMID 28886987]; ribonucleotide; sodium arsenite [PMID 30528433]; tanespimycin [PMID 31370342]; temozolomide [PMID 31758290]; titanium dioxide [PMID 30910687]; uranium atom [PMID 15672453].
EEF1G is in a complex with G3BP1; NDRG1.